Ortholog: natural resistance-associated macrophage protein 1
KEGG ortholog K12347
Symbol: SLC11A1, NRAMP1

## Pathways
- Lysosome (map04142)

## Diseases
- Tuberculosis (H00342)

## Functional classification
- KEGG Orthology (KO) > Brite Hierarchies > Protein families: signaling and cellular processes > Transporters
- Transporters > Solute carrier family (SLC) > SLC11: Proton-coupled metal ion transporter

## Genes in model organisms
- Homo sapiens (human): SLC11A2, SLC11A1
- Mus musculus (house mouse): Slc11a1
- Rattus norvegicus (rat): Slc11a1

## Cross-references
- GO: 0005384 0051139
- TC: 2.A.55.2.3

## References
- Kishi F and Nobumoto M. Identification of natural resistance-associated macrophage protein in peripheral blood lymphocytes. Immunol Lett 47:93-6 (1995) PMID:8537108
